Caption: Outline of the Taxol biosynthetic pathway illustrating the cyclization of geranylgeranyl diphosphate to taxadiene, the hydroxylation to taxadien-5α-ol, acetylation to the ester, and subsequent 10β-hydroxylation and 13α-hydroxylation of the appropriate intermediates. The large X indicates that the illustrated reaction did not occur with the noted enzyme. The broken arrows signify undefined steps.
Paper: Taxol biosynthesis: Taxane 13α-hydroxylase is a cytochrome P450-dependent monooxygenase. Stefan Jennewein, et al. Proc Natl Acad Sci U S A. 2001 Nov 20;98(24):13595-13600. PMC61086, F1
Pathway figure: Taxol biosynthesis: Taxane 13Alpha-hydroxylase is a cytochrome P450-dependent monooxygenase
